Prr5l (MGI:MGI:1919696)
Organism: Mus musculus
Type: Gene Ontology causal activity model

Annotated activities:
- Prr5l acts causally upstream of or within positive regulation of phosphatidylinositol 3-kinase/protein kinase B signal transduction [genetic interaction: PMID 21413931]
- Prr5l acts causally upstream of or within positive regulation of protein phosphorylation [genetic interaction: PMID 21413931]
Other statements:
- Prr5l (located in mitochondrion) [high throughput direct assay: PMID 18614015]